A KEGG ortholog group

Name of this ortholog: 2,4-dienoyl-CoA reductase [(3E)-enoyl-CoA-producing], mitochondrial
KEGG ortholog K13236
Symbol: DECR1
EC: 1.3.1.124

[Genes in model organisms]
- Homo sapiens (human): DECR1
- Caenorhabditis elegans (nematode): decr-1.1, decr-1.3, decr-1.2
- Rattus norvegicus (rat): Decr1
